Caption: Photoactive properties of PpIX. PpIX is an extremely hydrophobic molecule that binds the plasma membrane and the mitochondrial membrane. Steps 1–3: PpIX absorbs energy from light and releases that energy as fluorescence in light of a longer wavelength than the activating light. Steps 4 through 6 demonstrate the photodynamic effect, in which higher energy PpIX transfers energy to molecular oxygen, creating singlet oxygen (ROS). When used for PDT, adjacent membrane lipid molecules in the plasma membrane or mitochondrial membrane are oxidized, creating cell death via membrane disruption, and programmed cell death (apoptosis) via mitochondrial membrane disruption, cytochrome c release, and activation of the caspase-3 pathway, respectively [6]
Paper: Theranostic Uses of the Heme Pathway in Neuro-Oncology: Protoporphyrin IX (PpIX) and Its Journey from Photodynamic Therapy (PDT) through Photodynamic Diagnosis (PDD) to Sonodynamic Therapy (SDT). Stuart L. Marcus, et al. Cancers (Basel). 2024 Feb;16(4). PMC10886505, F2
Pathway figure: Photoactive properties of PpIX
